Ortholog: iron-siderophore transport system permease protein
KEGG ortholog K25111
Symbol: sirC, fecD, cbrC

Functional classification
* KEGG Orthology (KO) > Brite Hierarchies > Protein families: signaling and cellular processes > Transporters
* Transporters > ABC transporters, prokaryotic type > Metallic cation, iron-siderophore and vitamin B12 transporters > Iron-siderophore transporter

Genes in model organisms
* Bacillus subtilis subsp. subtilis 168: yfhA
* Synechocystis sp. PCC 6803: fecD

Cross-references
* COG: COG0609
* TC: 3.A.1.14.4 3.A.1.14.24 3.A.1.14.28

References
* Dale SE et al. Involvement of SirABC in iron-siderophore import in Staphylococcus aureus. J Bacteriol 186:8356-62 (2004) doi:10.1128/JB.186.24.8356-8362.2004
* Heinrichs JH et al. Identification and characterization of SirA, an iron-regulated protein from Staphylococcus aureus. J Bacteriol 181:1436-43 (1999) doi:10.1128/JB.181.5.1436-1443.1999
* Obando S TA et al. A Cluster of Five Genes Essential for the Utilization of Dihydroxamate Xenosiderophores in Synechocystis sp. PCC 6803. Curr Microbiol 75:1165-1173 (2018) doi:10.1007/s00284-018-1505-1
* Mahe B et al. Differential expression of two siderophore-dependent iron-acquisition pathways in Erwinia chrysanthemi 3937: characterization of a novel ferrisiderophore permease  of the ABC transporter family. Mol Microbiol 18:33-43 (1995) PMID:8596459
